(2S,3S)-2-amino-3-hydroxy-3-phenylpropanoate (cpd24634) in ModelSEED biochemistry

formula C9H11NO3, charge 0, mass 181.0; SMILES [NH3+][C@H](C(=O)[O-])[C@@H](O)c1ccccc1; InChIKey VHVGNTVUSQUXPS-YUMQZZPRSA-N

Synonyms: (2S,3S)-2-ammonio-3-hydroxy-3-phenylpropanoate; (2S,3S)-2-azaniumyl-3-hydroxy-3-phenylpropanoate; L-threo-3-phenylserine; L-threo-phenylserine; L-threo-beta-phenylserine

MetaCyc CPD-644; ChEBI 57901

Consumed in:
- (2S,3S)-2-amino-3-hydroxy-3-phenylpropanoate <=> Glycine + Benzaldehyde (rxn20540, EC 4.1.2.26)
- (2S,3S)-2-amino-3-hydroxy-3-phenylpropanoate => NH3 + Phenylpyruvate (rxn52257)